Bacterial cyanide production and tolerance mechanisms

Functional roles, each with the reactions it catalyses.

Carbonic anhydrase (EC 4.2.1.1)
  H+ + H2CO3 <=> H2O + CO2 (rxn00102)
Formate dehydrogenase O alpha subunit (EC 1.2.1.2)
  NAD + Formate <=> NADH + CO2 (rxn00371)
  Formate [inside] + 3 H+ [inside] + Ubiquinone-8 [inside] => CO2 [inside] + 2 H+ [outside] + Ubiquinol-8 [inside] (rxn10114)
Formate dehydrogenase O beta subunit (EC 1.2.1.2)
  NAD + Formate <=> NADH + CO2 (rxn00371)
  Formate [inside] + 3 H+ [inside] + Ubiquinone-8 [inside] => CO2 [inside] + 2 H+ [outside] + Ubiquinol-8 [inside] (rxn10114)
Formate dehydrogenase O gamma subunit (EC 1.2.1.2)
  NAD + Formate <=> NADH + CO2 (rxn00371)
  Formate [inside] + 3 H+ [inside] + Ubiquinone-8 [inside] => CO2 [inside] + 2 H+ [outside] + Ubiquinol-8 [inside] (rxn10114)
Phosphatidylserine decarboxylase (EC 4.1.1.65)
  2 H+ + phosphatidylserine didodecanoyl <=> CO2 + phosphatidylethanolamine didodecanoyl (rxn09197)
  2 H+ + phosphatidylserine ditetradecanoyl <=> CO2 + phosphatidylethanolamine ditetradecanoyl (rxn09198)
  2 H+ + phosphatidylserine ditetradec-7-enoyl <=> CO2 + phosphatidylethanolamine ditetradec-7-enoyl (rxn09199)
  2 H+ + phosphatidylserine dihexadecanoyl <=> CO2 + phosphatidylethanolamine dihexadecanoyl (rxn09200)
  2 H+ + phosphatidylserine dihexadec-9-enoyl <=> CO2 + phosphatidylethanolamine dihexadec-9enoyl (rxn09201)
  2 H+ + phosphatidylserine dioctadecanoyl <=> CO2 + phosphatidylethanolamine dioctadecanoyl (rxn09202)
  2 H+ + phosphatidylserine dioctadec-11-enoyl <=> CO2 + phosphatidylethanolamine dioctadec-11-enoyl (rxn09203)
  2 H+ + Diisoheptadecanoylphosphatidylserine <=> CO2 + Diisoheptadecanoylphosphatidylethanolamine (rxn10232)
  2 H+ + Dianteisoheptadecanoylphosphatidylserine <=> CO2 + Dianteisoheptadecanoylphosphatidylethanolamine (rxn10233)
  2 H+ + Diisotetradecanoylphosphatidylserine <=> CO2 + Diisotetradecanoylphosphatidylethanolamine (rxn10234)
  2 H+ + Diisopentadecanoylphosphatidylserine <=> CO2 + Diisopentadecanoylphosphatidylethanolamine (rxn10235)
  2 H+ + Dianteisopentadecanoylphosphatidylserine <=> CO2 + Dianteisopentadecanoylphosphatidylethanolamine (rxn10236)
  2 H+ + Diisohexadecanoylphosphatidylserine <=> CO2 + Diisohexadecanoylphosphatidylethanolamine (rxn10237)

Class: Virulence